CDC73: innate immunity interactions
Curated in InnateDB. Organism: Homo sapiens.

- ALAS1 interacts with CDC73 (physical association). two hybrid, PMID 25416956
- CDC73 interacts with EIF4EBP3 (physical association; EIF4EBP3 dna). chromatin immunoprecipitation assay, epithelial cell, embryonic kidney cell line, PMID 22297294
- FGG physically interacts with CDC73 (physical interaction; FGG dna). chromatin immunoprecipitation assays, liver cancer cell, PMID 17911113
- GAPDH physically interacts with CDC73 (physical interaction; GAPDH dna). chromatin immunoprecipitation assays, liver cancer cell, PMID 17911113